Glycolysis in Azorhizobium caulinodans (strain ATCC 43989 / DSM 5975 / JCM 20966 / LMG 6465 / NBRC 14845 / NCIMB 13405 / ORS 571)

Class: Carbohydrate degradation

Sub-pathway: pyruvate from D-glyceraldehyde 3-phosphate
Step 2 of 5: Phosphoglycerate kinase, gene pgk (AZC_0502), UniProt A8IM75, EC 2.7.2.3
  (2R)-3-phosphoglycerate + ATP = (2R)-3-phospho-glyceroyl phosphate + ADP [RHEA:14801]
  Location: Cytoplasm
  Evidence for the pathway: by sequence model
Step 3 of 5: 2,3-bisphosphoglycerate-dependent phosphoglycerate mutase, gene gpmA (AZC_0156), UniProt A8IGZ9, EC 5.4.2.11
  (2R)-2-phosphoglycerate = (2R)-3-phosphoglycerate [RHEA:15901]
  Function: Catalyzes the interconversion of 2-phosphoglycerate and 3-phosphoglycerate.
  Evidence for the pathway: by sequence model
Step 4 of 5: Enolase, gene eno (AZC_3061), UniProt A8IBF3, EC 4.2.1.11
  (2R)-2-phosphoglycerate = phosphoenolpyruvate + H2O [RHEA:10164]
  Cofactors: Mg(2+)
  Location: Cytoplasm. Secreted. Cell surface
  Function: Catalyzes the reversible conversion of 2-phosphoglycerate (2-PG) into phosphoenolpyruvate (PEP). It is essential for the degradation of carbohydrates via glycolysis.
  Evidence for the pathway: by sequence model
